EID2B: pathway-derived functional interactions
Reactome functional interaction network. Organism: Homo sapiens.

- EID2B is acted on by [expression control] CTCF, REST.